GLB1 (galactosidase, beta 1)
Signalling relations curated in SPIKE. Organism: Homo sapiens.

- Interacts with: H2AX (IP) [PMID 20000738]; NEU1 (IP) [PMID 16189514, 16314420]; CTNNBIP1 (Y2H) [PMID 17145710, 17353931]